Foxe1 (MGI:MGI:1353500)
GO-CAM causal activity model. Organism: Mus musculus.

Annotated activities:
- Foxe1 has DNA binding [sequence orthology: PMID 9214635]
- Foxe1 has DNA-binding transcription factor activity, RNA polymerase II-specific [sequence orthology: PMID 9214635]
- Foxe1 acts causally upstream of or within negative regulation of transcription by RNA polymerase II [sequence orthology: PMID 9214635]
- Foxe1 acts causally upstream of or within thyroid hormone generation [mutant phenotype: PMID 9697704]
- Foxe1 acts causally upstream of or within hair follicle morphogenesis [mutant phenotype: PMID 15367491]
- Foxe1 acts causally upstream of or within thyroid gland development [mutant phenotype: PMID 9697704]
- Foxe1 acts causally upstream of or within roof of mouth development [mutant phenotype: PMID 22304410]
- Foxe1 acts causally upstream of or within cell migration [mutant phenotype: PMID 15581879]
- Foxe1 acts causally upstream of or within embryonic organ morphogenesis [mutant phenotype: PMID 9697704]